MNXR158442: Cholestanetriol 26-Monooxygenase

Reaction: (24S)-3alpha,7alpha,12alpha,24-tetrahydroxy-5beta-cholestan-26-oic acid + NADP(+) + H2O = H(+) + O2 + NADPH + 3Alpha,7Alpha,12Alpha,24-Tetrahydroxy-5Beta-Cholestan-26-Al
Mass and charge balanced.
Compounds:
- (24S)-3alpha,7alpha,12alpha,24-tetrahydroxy-5beta-cholestan-26-oic acid (MNXM1104387; chebi:63820), C27H46O6, charge 0, SMILES CC(C(=O)O)[C@@H](O)CC[C@@H](C)[C@H]1CC[C@H]2[C@@H]3[C@H](O)C[C@@H]4C[C@H](O)CC[C@]4(C)[C@H]3C[C@H](O)[C@]12C
- NADP(+) (MNXM5; chebi:58349), C21H25N7O17P3, charge -3, SMILES NC(=O)C1=CC=C[N+]([C@@H]2O[C@H](COP(=O)([O-])OP(=O)([O-])OC[C@H]3O[C@@H](N4C=NC5=C4N=CN=C5N)[C@H](OP(=O)([O-])[O-])[C@@H]3O)[C@@H](O)[C@H]2O)=C1
- H2O (WATER; mnx:WATER), H2O, charge 0, SMILES [H]O[H]
- H(+) (MNXM1; mnx:PROTON), H, charge 1, SMILES [H+]
- O2 (MNXM735438; chebi:15379), O2, charge 0, SMILES O=O
- NADPH (MNXM738702; chebi:57783), C21H26N7O17P3, charge -4, SMILES NC(=O)C1=CN([C@@H]2O[C@H](COP(=O)([O-])OP(=O)([O-])OC[C@H]3O[C@@H](N4C=NC5=C4N=CN=C5N)[C@H](OP(=O)([O-])[O-])[C@@H]3O)[C@@H](O)[C@H]2O)C=CC1
- 3Alpha,7Alpha,12Alpha,24-Tetrahydroxy-5Beta-Cholestan-26-Al (MNXM744539; biggM:M00746), C27H46O5, charge 0, SMILES CC(C=O)C(O)CC[C@@H](C)C1CCC2C3C(C[C@H](O)[C@@]21C)[C@@]1(C)CC[C@@H](O)CC1C[C@H]3O

The same reaction in each source database:
- BiGG HMR_1750 (Cholestanetriol 26-Monooxygenase): H2O H2O + Nicotinamide adenine dinucleotide phosphate + TetraHCA = 3 H+ + Nicotinamide adenine dinucleotide phosphate - reduced + O2 O2 + 3Alpha,7Alpha,12Alpha,24-Tetrahydroxy-5Beta-Cholestan-26-Al
